Data on one enzyme class from the literature (BRENDA) (part 3 of 7)
Reaction: RNAn+1 + phosphate = RNAn + a nucleoside diphosphate
Substrates and products in Rhodospirillum rubrum: poly(A) + ADP <=> poly(A)+1 + phosphate [Littauer 1982]; poly(C) + CDP <=> poly(C)+1 + phosphate [Littauer 1982]; poly(G) + GDP <=> poly(G)+1 + phosphate [Littauer 1982]; poly(I) + IDP <=> poly(I)+1 + phosphate [Littauer 1982]; ribonucleoside 5'-diphosphate + phosphate -> ribonucleoside 5'-diphosphate + phosphate (product: exchange reaction) [Littauer 1982]; RNAn + a nucleoside diphosphate <=> RNAn+1 + phosphate (specificity overview) [Littauer 1982]; RNAn + a nucleoside diphosphate <=> RNAn+1 + phosphate (polymerization of IDP) [Littauer 1982, Soe 1980]; RNAn + a nucleoside diphosphate <=> RNAn+1 + phosphate (polymerization of CDP) [Littauer 1982, Soe 1980]; RNAn + a nucleoside diphosphate <=> RNAn+1 + phosphate (polymerization of GDP) [Littauer 1982, Soe 1980]; RNAn + a nucleoside diphosphate <=> RNAn+1 + phosphate (polymerization of ADP) [Littauer 1982, Soe 1980]; RNAn + a nucleoside diphosphate <=> RNAn+1 + phosphate (de novo synthesis of polynucleotides, each of the 4 common ribonucleoside diphosphates can serve separately as a substrate for the polymerization reaction, leading to the formation of homopolymers, polymerization of a mixture of nucleoside diphosphates containing different bases results in the formation of a random copolymer, the enzyme does not require a template and cannot copy one, elongation of a primer oligonucleotide with at least 2 nucleoside residues and a free 3'-terminal hydroxyl group, in the reverse reaction breakdown of polyribonucleotides by phosphorolytic cleavage of the internucleotide bonds) [Littauer 1982]; RNAn+1 + phosphate <=> RNAn + a nucleoside diphosphate [Littauer 1982]; poly(A) + ADP <=> poly(A)+1 + phosphate (product: 32% of activity with poly(U) in phosphorolysis reaction) [Soe 1980]; poly(A)+1 + phosphate <=> poly(A) + ADP [Soe 1980]; poly(C) + CDP <=> poly(C)+1 + phosphate (51% of activity with ADP; product: 21% of activity with poly(U) in phosphorolysis reaction) [Soe 1980]; poly(C)+1 + phosphate <=> poly(C) + ADP [Soe 1980]; poly(G) + GDP <=> poly(G)+1 + phosphate (very little activity) [Soe 1980]; poly(I) + IDP <=> poly(I)+1 + phosphate (48% of activity with ADP; product: 28% of activity with poly(U) in phosphorolysis reaction) [Soe 1980]; poly(U)+ UDP <=> poly(U)+1 + phosphate (55% of activity with ADP) [Soe 1980]; poly(U)+ UDP <=> poly(U)+1 + phosphate (best substrate for phosphorolysis reaction) [Soe 1980]; poly(U)+1 + phosphate <=> poly(U) + ADP [Soe 1980]
Substrates and products in Rhodospirillum rubrum: ribonucleoside 5'-diphosphate + phosphate -> ribonucleoside 5'-diphosphate + phosphate (ADP, GDP and CDP are better substrates than UDP, IDP and deoxribonucloside diphosphates do not serve as substrate; product: exchange reaction) [Soe 1980]; RNAn + a nucleoside diphosphate <=> RNAn+1 + phosphate (ADP, GDP and CTP are better substrates than IDP and UDP) [Soe 1980]; RNAn + a nucleoside diphosphate <=> RNAn+1 + phosphate (polymerization of UDP) [Soe 1980]; RNAn+1 + phosphate <=> RNAn + a nucleoside diphosphate (phosphorolysis of poly(U)) [Soe 1980]; RNAn+1 + phosphate <=> RNAn + a nucleoside diphosphate (poly(U) best substrate, yeast RNA 2%, poly(A) 32%, poly(I) 28%, poly(C) 21% of the activity with poly(U)) [Soe 1980]; RNAn+1 + phosphate <=> RNAn + a nucleoside diphosphate (phosphorolysis of poly(I)) [Soe 1980]; RNAn+1 + phosphate <=> RNAn + a nucleoside diphosphate (phosphorolysis of poly(A)) [Soe 1980]; RNAn+1 + phosphate <=> RNAn + a nucleoside diphosphate (phosphorolysis of poly(C)) [Soe 1980]; yeast RNA+1 + phosphate -> yeast RNA + nucleoside diphosphate (2% of activity with poly(U)) [Soe 1980]
Metals and ions in Rhodospirillum rubrum: Cd2+ (can partially replace Mg2+ in activation) [Littauer 1982]; Co2+ (can partially replace Mg2+ in activation) [Littauer 1982]; Cu2+ (can partially replace Mg2+ in activation) [Littauer 1982]; Mg2+ (required for activity) [Littauer 1982]; Mn2+ (can partially replace Mg2+ in activation) [Littauer 1982]; Ni2+ (can partially replace Mg2+ in activation) [Littauer 1982]; Zn2+ (can partially replace Mg2+ in activation) [Littauer 1982]; Cd2+ (stimulates) [Soe 1980]; Co2+ (stimulates) [Soe 1980]; Mg2+ (optimal concentration for polymerization, phosphorolysis and ADP-phosphate exchange at 1 mM, 1-3 mM and 3 mM, respectively) [Soe 1980]; Mn2+ (optimal concentration for polymerization, phosphorolysis and ADP-phosphate exchange at 1 mM) [Soe 1980]
Inhibitors (-) in Rhodospirillum rubrum: 5-Fluorouridine diphosphate [Littauer 1982]; 6-azauridine [Littauer 1982]; Acridine orange [Littauer 1982]; phosphonic acid analog of ADP [Littauer 1982]; ADP (inhibits ADP-phosphate exchange) [Soe 1980]; phosphate (inhibition of ADP-phosphate exchange) [Soe 1980]
KM in Rhodospirillum rubrum: 0.25 mM for phosphate (pH 8.0, 20°C, ADP-phosphate-exchange reaction) [Soe 1980]; 1 mM for ADP (pH 8.0, 20°C, ADP-phosphate exchange reaction) [Soe 1980]
Specific activity in Rhodospirillum rubrum: 0.0006 mmol/absorbance at 280 nm/min, ADP-P exchange activity [Soe 1980]
Subunits in Rhodospirillum rubrum: dimer (2 * 76000, SDS-PAGE) [Littauer 1982, Soe 1980]
Molecular weight in Rhodospirillum rubrum: 76000 Da (2 * 76000, SDS-PAGE) [Littauer 1982, Soe 1980]; 160000 Da (gel filtration) [Littauer 1982, Soe 1980]
pH optimum in Rhodospirillum rubrum: 7.2 (phosphorolysis) [Soe 1980]; 7.8 (ADP-phosphate exchange reaction) [Soe 1980]; 10 (or above, polymerization) [Soe 1980]
pH stability in Rhodospirillum rubrum: 5-10 (incubation at 4°C for 2 d, no loss of activity, rapid inactivation below pH 5.0) [Soe 1980]
Thermal stability in Rhodospirillum rubrum: stabilized against heat inactivation by the presence of NDP's but not by NMP's, NTP's, DNA or substrate oligonucleotides with free 3'-OH termini [Littauer 1982]
Stability in Rhodospirillum rubrum: sensitive to proteolytic digestion [Littauer 1982]
Storage in Rhodospirillum rubrum: 4°C [Soe 1980]
Purification in Rhodospirillum rubrum: DEAE-cellulose, ammonium sulfate, Sephadex G-200 [Soe 1980]
Substrates and products in Micrococcus luteus: poly(A) + ADP <=> poly(A)+1 + phosphate [Littauer 1982, Chou 1971b]; poly(C) + CDP <=> poly(C)+1 + phosphate [Littauer 1982]; poly(G) + GDP <=> poly(G)+1 + phosphate [Littauer 1982]; poly(I) + IDP <=> poly(I)+1 + phosphate [Littauer 1982]; ribonucleoside 5'-diphosphate + phosphate -> ribonucleoside 5'-diphosphate + phosphate (product: exchange reaction) [Littauer 1982]; RNAn + a nucleoside diphosphate <=> RNAn+1 + phosphate (specificity overview) [Littauer 1982, Godefroy-Colburn 1972]; RNAn + a nucleoside diphosphate <=> RNAn+1 + phosphate (polymerization of IDP) [Littauer 1982]; RNAn + a nucleoside diphosphate <=> RNAn+1 + phosphate (polymerization of CDP) [Littauer 1982]; RNAn + a nucleoside diphosphate <=> RNAn+1 + phosphate (polymerization of GDP) [Littauer 1982]; RNAn + a nucleoside diphosphate <=> RNAn+1 + phosphate (polymerization of ADP) [Littauer 1982]; RNAn + a nucleoside diphosphate <=> RNAn+1 + phosphate (de novo synthesis of polynucleotides, each of the 4 common ribonucleoside diphosphates can serve separately as a substrate for the polymerization reaction, leading to the formation of homopolymers, polymerization of a mixture of nucleoside diphosphates containing different bases results in the formation of a random copolymer, the enzyme does not require a template and cannot copy one, elongation of a primer oligonucleotide with at least 2 nucleoside residues and a free 3'-terminal hydroxyl group, in the reverse reaction breakdown of polyribonucleotides by phosphorolytic cleavage of the internucleotide bonds) [Littauer 1982]; RNAn+1 + phosphate <=> RNAn + a nucleoside diphosphate [Littauer 1982, Godefroy-Colburn 1972]; RNAn + a nucleoside diphosphate -> RNAn+1 + phosphate [Letendre 1975, Chou 1971b]; poly(A) + ADP <=> poly(A)+1 + phosphate (product: poly(A) polymerization product containing 8000-13000 nucleotides) [Barbehenn 1982]; RNAn + a nucleoside diphosphate -> RNAn+1 + phosphate (polymerization of ADP) [Barbehenn 1982]; RNAn + a nucleoside diphosphate -> RNAn+1 + phosphate (primer independent enzyme) [Barbehenn 1982]; ribonucleoside 5'-diphosphate + phosphate -> ribonucleoside 5'-diphosphate + phosphate (catalyzes exchange between beta-phosphate of ADP and phosphate, but only in presence of either an oligoribonucleotide bearing an unidentified C-3'-hydroxyl group or of ADP; product: exchange reaction) [Chou 1971a]; RNAn + a nucleoside diphosphate -> RNAn+1 + phosphate (catalyzes addition of a single dAMP from dADP onto an oligoribonucleotide, further addition of either dAMP or AMP to (Ap)ndA is very difficult) [Chou 1971a]
Substrates and products in Micrococcus luteus: RNAn + a nucleoside diphosphate -> RNAn+1 + phosphate (copolymerization of ADP and dADP) [Chou 1971c]
Metals and ions in Micrococcus luteus: Cd2+ (can partially replace Mg2+ in activation) [Littauer 1982]; Co2+ (can partially replace Mg2+ in activation) [Littauer 1982]; Cu2+ (can partially replace Mg2+ in activation) [Littauer 1982]; K+ (potassium salts activate) [Littauer 1982]; K+ (activates polymerization) [Littauer 1982]; Lithium salts (activate) [Littauer 1982]; Mg2+ (required for activity) [Littauer 1982]; Mn2+ (can partially replace Mg2+ in activation) [Littauer 1982]; Na+ (activates polymerization) [Littauer 1982]; Na+ (sodium salts activate) [Littauer 1982]; Ni2+ (can partially replace Mg2+ in activation) [Littauer 1982]; Zn2+ (can partially replace Mg2+ in activation) [Littauer 1982]
Inhibitors (-) in Micrococcus luteus: 5-Fluorouridine diphosphate [Littauer 1982]; 6-azauridine [Littauer 1982]; Acridine orange [Littauer 1982]; phosphonic acid analog of ADP [Littauer 1982]; Poly(A) (inhibition of oligadenylate and oligouridylate phosphorolysis) [Godefroy-Colburn 1972]; dADP (competitive inhibition of de novo polymerization of ADP by primer-independent form I and primer-dependent form T) [Chou 1971b]
Ki in Micrococcus luteus: 0.003-0.004 mM for dADP (pH 9.0, 37°C, inhibition of ADP polymerization) [Chou 1971b]
KM in Micrococcus luteus: 0.033 mM for nonaadenylate (phosphorolysis reaction) [Godefroy-Colburn 1972]; 0.05 mM for heptauridylate (phosphorolysis reaction) [Godefroy-Colburn 1972]; 0.25 mM for tetrauridylate (phosphorolysis reaction) [Godefroy-Colburn 1972]; 2.5 mM for triadenylate (phosphorolysis reaction) [Godefroy-Colburn 1972]
Subunits in Micrococcus luteus: trimer [Littauer 1982]; x * 71000, enzyme form T, enzyme form I shows several bands of different molecular sizes, SDS-PAGE [Letendre 1975]; trimer (3 * 92000, SDS-PAGE, prior to purification the enzyme exists in oligomeric forms) [Barbehenn 1982]
Molecular weight in Micrococcus luteus: 237000 Da (sedimentation equilibrium) [Littauer 1982, Barbehenn 1982]; 71000 Da (x * 71000, enzyme form T, enzyme form I shows several bands of different molecular sizes, SDS-PAGE) [Letendre 1975]; 230000 Da (enzyme form T, sedimentation equilibrium ultracentrifugation) [Letendre 1975]; 270000 Da (enzyme form I, sedimentation equilibrium ultracentrifugation) [Letendre 1975]; 92000 Da (3 * 92000, SDS-PAGE, prior to purification the enzyme exists in oligomeric forms) [Barbehenn 1982]
Temperature optimum in Micrococcus luteus: 36 °C (synthesis of poly U) [Godefroy-Colburn 1972]
pI in Micrococcus luteus: 6.1 (isoelectric focusing, minor band at pH 6.8) [Barbehenn 1982]
Thermal stability in Micrococcus luteus: stabilized against heat inactivation by the presence of NDP's but not by NMP's, NTP's, DNA or substrate oligonucleotides with free 3'-OH termini [Littauer 1982]; 36 °C [Godefroy-Colburn 1972]
Stability in Micrococcus luteus: sensitive to proteolytic digestion [Littauer 1982]; enzyme form I is highly susceptible to proteolytic degradation [Letendre 1975]
Purification in Micrococcus luteus: phosphocellulose chromatography, enzyme forms I and T [Letendre 1975]
Substrates and products in Nicotiana tabacum: poly(A) + ADP <=> poly(A)+1 + phosphate [Littauer 1982, Brishammar 1974]; poly(C) + CDP <=> poly(C)+1 + phosphate [Littauer 1982]; poly(G) + GDP <=> poly(G)+1 + phosphate [Littauer 1982]; poly(I) + IDP <=> poly(I)+1 + phosphate [Littauer 1982]; ribonucleoside 5'-diphosphate + phosphate -> ribonucleoside 5'-diphosphate + phosphate (product: exchange reaction) [Littauer 1982]; RNAn + a nucleoside diphosphate <=> RNAn+1 + phosphate (specificity overview) [Littauer 1982]; RNAn + a nucleoside diphosphate <=> RNAn+1 + phosphate (polymerization of IDP) [Littauer 1982]; RNAn + a nucleoside diphosphate <=> RNAn+1 + phosphate (polymerization of CDP) [Littauer 1982]; RNAn + a nucleoside diphosphate <=> RNAn+1 + phosphate (polymerization of GDP) [Littauer 1982]; RNAn + a nucleoside diphosphate <=> RNAn+1 + phosphate (polymerization of ADP) [Littauer 1982]; RNAn + a nucleoside diphosphate <=> RNAn+1 + phosphate (de novo synthesis of polynucleotides, each of the 4 common ribonucleoside diphosphates can serve separately as a substrate for the polymerization reaction, leading to the formation of homopolymers, polymerization of a mixture of nucleoside diphosphates containing different bases results in the formation of a random copolymer, the enzyme does not require a template and cannot copy one, elongation of a primer oligonucleotide with at least 2 nucleoside residues and a free 3'-terminal hydroxyl group, in the reverse reaction breakdown of polyribonucleotides by phosphorolytic cleavage of the internucleotide bonds) [Littauer 1982]; RNAn+1 + phosphate <=> RNAn + a nucleoside diphosphate [Littauer 1982]; RNAn + a nucleoside diphosphate -> RNAn+1 + phosphate (synthetic activity enhanced in presence of a primer) [Brishammar 1974]; RNAn + a nucleoside diphosphate -> RNAn+1 + phosphate (polymerization of ADP) [Brishammar 1974]
Metals and ions in Nicotiana tabacum: Cd2+ (can partially replace Mg2+ in activation) [Littauer 1982]; Co2+ (can partially replace Mg2+ in activation) [Littauer 1982]; Cu2+ (can partially replace Mg2+ in activation) [Littauer 1982]; K+ [Littauer 1982]; Mg2+ (required for activity) [Littauer 1982]; Mn2+ (can partially replace Mg2+ in activation) [Littauer 1982]; Ni2+ (can partially replace Mg2+ in activation) [Littauer 1982]; Zn2+ (can partially replace Mg2+ in activation) [Littauer 1982]; K+ (maximal activation at 200 mm) [Brishammar 1974]; Mg2+ (Mg2+ or Mn2+ required for activity, maximal activation at 1 mM Mg2+, inhibition above) [Brishammar 1974]; Mn2+ (Mg2+ or Mn2+ required for activity, maximal activation at 0.06 mM Mn2+, inhibition above) [Brishammar 1974]
Activators (+) in Nicotiana tabacum: spermidine [Littauer 1982]; spermine [Littauer 1982]; Bis-(3-aminopropyl)-amine (optimal polymerization activity requires presence, 2fold increase in activity at 30 mM) [Brishammar 1974]; dithiothreitol (similar activation as with 2-mercaptoethanol) [Brishammar 1974]; mercaptoethanol (20 mM, 3fold activation) [Brishammar 1974]; NH4+ (maximal activation at 100 mM) [Brishammar 1974]; putrescine (optimal polymerization activity requires polyamines, 2fold increase in activity at 30 mM) [Brishammar 1974]; spermidine (optimal polymerization activity requires polyamines, 1.4fold increase in activity at 30 mM) [Brishammar 1974]; spermine (optimal polymerization activity requires polyamines, 2fold increase in activity at 30 mM) [Brishammar 1974]
Inhibitors (-) in Nicotiana tabacum: 5-Fluorouridine diphosphate [Littauer 1982]; 6-azauridine [Littauer 1982]; Acridine orange [Littauer 1982]; phosphonic acid analog of ADP [Littauer 1982]; polymerization reaction is not inhibited by diphosphate [Brishammar 1974]; phosphate (0.1 mM, complete inhibition of polymerization activity) [Brishammar 1974]; Poly(A) (inhibition of poly(U) synthesis) [Brishammar 1974]
Specific activity in Nicotiana tabacum: 0.0002 µmol/min/mg (incorporation of UDP into polynucleotide) [Brishammar 1974]
Source tissue in Nicotiana tabacum: leaf [Littauer 1982, Brishammar 1974]
Molecular weight in Nicotiana tabacum: 150000 Da (sedimentation analysis) [Brishammar 1974]
pH optimum in Nicotiana tabacum: 8.5 (polymerization of ADP) [Brishammar 1974]
pH range in Nicotiana tabacum: 7.6-8.8 (approx. 40% of maximal activity at pH 7.6, approx. 70% of maximal activity at pH 8.8) [Brishammar 1974]
Temperature optimum in Nicotiana tabacum: 30 °C (60 min assay) [Brishammar 1974]; 35 °C (10 min assay) [Brishammar 1974]
Thermal stability in Nicotiana tabacum: stabilized against heat inactivation by the presence of NDP's but not by NMP's, NTP's, DNA or substrate oligonucleotides with free 3'-OH termini [Littauer 1982]
Stability in Nicotiana tabacum: sensitive to proteolytic digestion [Littauer 1982]; insensitive to freezing [Brishammar 1974]; stable against several freezing and thawing cycles [Brishammar 1974]
Storage in Nicotiana tabacum: -75°C, several months, no loss of activity [Brishammar 1974]; 4°C, 1 week, 50% loss of activity [Brishammar 1974]
Purification in Nicotiana tabacum: DEAE-Sephadex, enzyme from healthy and TMV-infected leaves [Brishammar 1974]
Reaction and mechanism in Rattus norvegicus: RNAn+1 + phosphate = RNAn + a nucleoside diphosphate (mechanism of elongation, overview) [Godefroy-Colburn 1972]
Substrates and products in Rattus norvegicus: ribonucleoside 5'-diphosphate + phosphate -> ribonucleoside 5'-diphosphate + phosphate (product: exchange reaction) [Littauer 1982]; RNAn + a nucleoside diphosphate -> RNAn+1 + phosphate (polymerization of IDP) [Littauer 1982]; RNAn + a nucleoside diphosphate -> RNAn+1 + phosphate (polymerization of CDP) [Littauer 1982, See 1972b]; RNAn + a nucleoside diphosphate -> RNAn+1 + phosphate (polymerization of GDP) [Littauer 1982]; RNAn + a nucleoside diphosphate -> RNAn+1 + phosphate (polymerization of ADP) [Littauer 1982, See 1972b]; RNAn + a nucleoside diphosphate -> RNAn+1 + phosphate (de novo synthesis of polynucleotides, each of the 4 common ribonucleoside diphosphates can serve separately as a substrate for the polymerization reaction, leading to the formation of homopolymers, polymerization of a mixture of nucleoside diphosphates containing different bases results in the formation of a random copolymer, the enzyme does not require a template and cannot copy one, elongation of a primer oligonucleotide with at least 2 nucleoside residues and a free 3'-terminal hydroxyl group, in the reverse reaction breakdown of polyribonucleotides by phosphorolytic cleavage of the internucleotide bonds) [Littauer 1982]; RNAn+1 + phosphate => RNAn + a nucleoside diphosphate [Littauer 1982]; RNAn+1 + phosphate -> RNAn + a nucleoside diphosphate [Godefroy-Colburn 1972]; poly(A)+1 + phosphate => poly(A) + ADP [See 1972b]; poly(C)+1 + phosphate => poly(C) + ADP [See 1972b]; poly(U)+1 + phosphate => poly(U) + ADP [See 1972b]; ribonucleoside 5'-diphosphate + phosphate -> ribonucleoside 5'-diphosphate + phosphate (ADP preferred substrate for exchange, little or no reaction occurs with other nucleoside diphosphates; product: exchange reaction) [See 1972b]; RNAn + a nucleoside diphosphate -> RNAn+1 + phosphate (ATP-phosphate exchange at one-third the rate observed with ADP) [See 1972b]; RNAn + a nucleoside diphosphate -> RNAn+1 + phosphate (polymerization of UDP) [See 1972b]; RNAn+1 + phosphate => RNAn + a nucleoside diphosphate (phosphorolysis of poly(U)) [See 1972b]; RNAn+1 + phosphate => RNAn + a nucleoside diphosphate (phosphorolysis of poly(C)) [See 1972b]; RNAn+1 + phosphate => RNAn + a nucleoside diphosphate (phosphorolysis of RNA) [See 1972b]; RNAn+1 + phosphate => RNAn + a nucleoside diphosphate (enzyme has no nucleoside diphosphate-polymerization activity) [See 1972b]
Metals and ions in Rattus norvegicus: Cd2+ (can partially replace Mg2+ in activation) [Littauer 1982]; Co2+ (can partially replace Mg2+ in activation) [Littauer 1982]; Cu2+ (can partially replace Mg2+ in activation) [Littauer 1982]; Mg2+ (required for activity) [Littauer 1982, See 1972b]; Mn2+ (can partially replace Mg2+ in activation) [Littauer 1982, See 1972b]; Ni2+ (can partially replace Mg2+ in activation) [Littauer 1982]; Zn2+ (can partially replace Mg2+ in activation) [Littauer 1982]; Mg2+ (maximal activation at 6 mM) [See 1972b]
Inhibitors (-) in Rattus norvegicus: 5-Fluorouridine diphosphate [Littauer 1982]; 6-azauridine [Littauer 1982]; Acridine orange [Littauer 1982]; phosphonic acid analog of ADP [Littauer 1982]; NaCl (almost complete inhibition of phosphorolysis and NDP-phosphate exchange reaction at approx. 150 mM) [See 1972b]
Localisation in Rattus norvegicus: endoplasmic reticulum [Littauer 1982]; mitochondrion [Littauer 1982, See 1972a, See 1972b]; nucleus [Godefroy-Colburn 1972, See 1972a]; inner membrane [See 1972b]
Source tissue in Rattus norvegicus: liver [Littauer 1982, Godefroy-Colburn 1972, See 1972a, See 1972b]; brain [Godefroy-Colburn 1972]; epithelioma cell [Godefroy-Colburn 1972]; heart [See 1972a]; kidney [See 1972a]; muscle [See 1972a]; spleen [See 1972a]
pH optimum in Rattus norvegicus: 8-9.5 [Godefroy-Colburn 1972]; 8.2 [See 1972b]
Thermal stability in Rattus norvegicus: stabilized against heat inactivation by the presence of NDP's but not by NMP's, NTP's, DNA or substrate oligonucleotides with free 3'-OH termini [Littauer 1982]
Stability in Rattus norvegicus: sensitive to proteolytic digestion [Littauer 1982]
Storage in Rattus norvegicus: -20°C, partially purified enzyme frozen and thawed after overnight storage, 30-40% loss of activity [See 1972b]; 4°C, 1 week, 44% loss of phosphorolytic activity and 53% loss of NDP-phosphate exchange activity [See 1972b]
Purification in Rattus norvegicus: manganese-RNA gel, DEAE-cellulose, ammonium sulfate, partially purified [See 1972b]
Substrates and products in Sinorhizobium meliloti: poly(A) + ADP <=> poly(A)+1 + phosphate [Littauer 1982, Hunt 1977]; poly(C) + CDP <=> poly(C)+1 + phosphate [Littauer 1982, Hunt 1977]; poly(G) + GDP <=> poly(G)+1 + phosphate [Littauer 1982]; poly(I) + IDP <=> poly(I)+1 + phosphate [Littauer 1982]; ribonucleoside 5'-diphosphate + phosphate -> ribonucleoside 5'-diphosphate + phosphate (product: exchange reaction) [Littauer 1982]; RNAn + a nucleoside diphosphate <=> RNAn+1 + phosphate (specificity overview) [Littauer 1982]; RNAn + a nucleoside diphosphate <=> RNAn+1 + phosphate (polymerization of IDP) [Littauer 1982]; RNAn + a nucleoside diphosphate <=> RNAn+1 + phosphate (polymerization of CDP) [Littauer 1982]; RNAn + a nucleoside diphosphate <=> RNAn+1 + phosphate (polymerization of GDP) [Littauer 1982]; RNAn + a nucleoside diphosphate <=> RNAn+1 + phosphate (polymerization of ADP) [Littauer 1982]; RNAn + a nucleoside diphosphate <=> RNAn+1 + phosphate (de novo synthesis of polynucleotides, each of the 4 common ribonucleoside diphosphates can serve separately as a substrate for the polymerization reaction, leading to the formation of homopolymers, polymerization of a mixture of nucleoside diphosphates containing different bases results in the formation of a random copolymer, the enzyme does not require a template and cannot copy one, elongation of a primer oligonucleotide with at least 2 nucleoside residues and a free 3'-terminal hydroxyl group, in the reverse reaction breakdown of polyribonucleotides by phosphorolytic cleavage of the internucleotide bonds) [Littauer 1982]; RNAn+1 + phosphate <=> RNAn + a nucleoside diphosphate [Littauer 1982]; poly(G) + GDP <=> poly(G)+1 + phosphate (10% of activity with ADP and poly(A); product: less than 15% of phosphorolysis activity with poly(A)) [Hunt 1977]; poly(U)+ UDP <=> poly(U)+1 + phosphate [Hunt 1977]; ribonucleoside 5'-diphosphate + phosphate -> ribonucleoside 5'-diphosphate + phosphate (exchange reaction with ADP, CDP, UDP and GDP; product: exchange reaction) [Hunt 1977]; RNAn + a nucleoside diphosphate -> RNAn+1 + phosphate (polymerization of CDP) [Hunt 1977]; RNAn + a nucleoside diphosphate -> RNAn+1 + phosphate (polymerization of GDP) [Hunt 1977]; RNAn + a nucleoside diphosphate -> RNAn+1 + phosphate (ADP best substrate, UDP 55%, CDP 51%, IDP 48% of activity with ADP) [Hunt 1977]; RNAn + a nucleoside diphosphate -> RNAn+1 + phosphate (polymerization of UDP) [Hunt 1977]; RNAn + a nucleoside diphosphate -> RNAn+1 + phosphate (polymerization of ADP) [Hunt 1977]
Substrates and products in Sinorhizobium meliloti: RNAn+1 + phosphate <=> RNAn + a nucleoside diphosphate (poly(A), poly(U) and poly(C) most effective substrates) [Hunt 1977]
Cofactors in Sinorhizobium meliloti: AMP (stimulates polymerization of ADP) [Hunt 1977]
Metals and ions in Sinorhizobium meliloti: Cd2+ (can partially replace Mg2+ in activation) [Littauer 1982]; Co2+ (can partially replace Mg2+ in activation) [Littauer 1982]; Cu2+ (can partially replace Mg2+ in activation) [Littauer 1982]; Mg2+ (required for activity) [Littauer 1982, Hunt 1977]; Mn2+ (can partially replace Mg2+ in activation) [Littauer 1982, Hunt 1977]; Ni2+ (can partially replace Mg2+ in activation) [Littauer 1982]; Zn2+ (can partially replace Mg2+ in activation) [Littauer 1982]; Mg2+ (optimal concentration for polymerization and phosphorolysis at 0.4 mM, optimum nucleotide/Mg2+ ratios for ADP, CDP and UDP are 4/1, 4/1 and 5/1, respectively) [Hunt 1977]; Mn2+ (effective polymer:Mg2+ ratio is 1:1) [Hunt 1977]; Mn2+ (20-30% of activity with Mg2+) [Hunt 1977]
Activators (+) in Sinorhizobium meliloti: AMP (1.6 mM, 30% activation of ADP polymerization) [Hunt 1977]
Inhibitors (-) in Sinorhizobium meliloti: 5-Fluorouridine diphosphate [Littauer 1982]; 6-azauridine [Littauer 1982]; Acridine orange [Littauer 1982]; phosphonic acid analog of ADP [Littauer 1982]; ATP (1.6 mM, 25% inhibition of ADP polymerization) [Hunt 1977]; dADP (0.16 mM, more than 80% inhibition of ADP polymerization) [Hunt 1977]; GDP (0.8 mM, more than 80% inhibition of ADP polymerization) [Hunt 1977]
KM in Sinorhizobium meliloti: 0.32 mM for Poly(A) (pH 8.0, 37°C) [Hunt 1977]
Specific activity in Sinorhizobium meliloti: 3.8 µmol/min/mg (ADP polymerization) [Hunt 1977]
Source tissue in Sinorhizobium meliloti: bacteroid (free-living and symbiotic) [Hunt 1977]
pH optimum in Sinorhizobium meliloti: 8 (phosphorolysis) [Hunt 1977]
Thermal stability in Sinorhizobium meliloti: stabilized against heat inactivation by the presence of NDP's but not by NMP's, NTP's, DNA or substrate oligonucleotides with free 3'-OH termini [Littauer 1982]
Stability in Sinorhizobium meliloti: sensitive to proteolytic digestion [Littauer 1982]
Storage in Sinorhizobium meliloti: 4°C, at least 6 months, no loss of activity [Hunt 1977]
Purification in Sinorhizobium meliloti: heat, ammonium sulfate, Sephadex G-200, DEAE-cellulose [Hunt 1977]
Substrates and products in Geobacillus stearothermophilus: poly(A) + ADP <=> poly(A)+1 + phosphate [Littauer 1982]; poly(C) + CDP <=> poly(C)+1 + phosphate [Littauer 1982]; poly(G) + GDP <=> poly(G)+1 + phosphate [Littauer 1982]; poly(I) + IDP <=> poly(I)+1 + phosphate [Littauer 1982]; ribonucleoside 5'-diphosphate + phosphate -> ribonucleoside 5'-diphosphate + phosphate (product: exchange reaction) [Littauer 1982]; RNAn + a nucleoside diphosphate <=> RNAn+1 + phosphate (specificity overview) [Littauer 1982]; RNAn + a nucleoside diphosphate <=> RNAn+1 + phosphate (polymerization of IDP) [Littauer 1982]; RNAn + a nucleoside diphosphate <=> RNAn+1 + phosphate (polymerization of CDP) [Littauer 1982]; RNAn + a nucleoside diphosphate <=> RNAn+1 + phosphate (polymerization of GDP) [Littauer 1982]; RNAn + a nucleoside diphosphate <=> RNAn+1 + phosphate (polymerization of ADP) [Littauer 1982]; RNAn + a nucleoside diphosphate <=> RNAn+1 + phosphate (de novo synthesis of polynucleotides, each of the 4 common ribonucleoside diphosphates can serve separately as a substrate for the polymerization reaction, leading to the formation of homopolymers, polymerization of a mixture of nucleoside diphosphates containing different bases results in the formation of a random copolymer, the enzyme does not require a template and cannot copy one, elongation of a primer oligonucleotide with at least 2 nucleoside residues and a free 3'-terminal hydroxyl group, in the reverse reaction breakdown of polyribonucleotides by phosphorolytic cleavage of the internucleotide bonds) [Littauer 1982]; RNAn+1 + phosphate <=> RNAn + a nucleoside diphosphate [Littauer 1982]; poly(A) + ADP <=> poly(A)+1 + phosphate (strong preference for ADP and poly(A) in phosphorolysis and polymerization reaction) [Smith 1974]; poly(A)+1 + phosphate <=> poly(A) + ADP [Smith 1974]; poly(I) + IDP -> poly(I)+1 + phosphate (product: phosphorolysis at 14% of activity with poly(A)) [Smith 1974]; RNAn + a nucleoside diphosphate -> RNAn+1 + phosphate (polymerization of ADP) [Smith 1974]; RNAn + a nucleoside diphosphate -> RNAn+1 + phosphate (strong preference for ADP) [Smith 1974]; RNAn+1 + phosphate <=> RNAn + a nucleoside diphosphate (phosphorolysis of poly(I)) [Smith 1974]; RNAn+1 + phosphate <=> RNAn + a nucleoside diphosphate (strong preference for poly(A)) [Smith 1974]; RNAn+1 + phosphate <=> RNAn + a nucleoside diphosphate (phosphorolysis of poly(A)) [Smith 1974]
Metals and ions in Geobacillus stearothermophilus: Ca2+ (no effect in E. coli enzyme, 0.005 mM, 3fold activation of Bacillus stearothermophilus enzyme) [Littauer 1982]; Cd2+ (can partially replace Mg2+ in activation) [Littauer 1982]; Co2+ (can partially replace Mg2+ in activation) [Littauer 1982]; Cu2+ (can partially replace Mg2+ in activation) [Littauer 1982]; Mg2+ (required for activity) [Littauer 1982]; Mn2+ (can partially replace Mg2+ in activation) [Littauer 1982]; Ni2+ (can partially replace Mg2+ in activation) [Littauer 1982]; Zn2+ (can partially replace Mg2+ in activation) [Littauer 1982]
Activators (+) in Geobacillus stearothermophilus: Basic polypeptide (peptide from Escherichia coli extract, enhances ADP-phosphate exchange) [Littauer 1982]
Inhibitors (-) in Geobacillus stearothermophilus: 5-Fluorouridine diphosphate [Littauer 1982]; 6-azauridine [Littauer 1982]; Acridine orange [Littauer 1982]; phosphonic acid analog of ADP [Littauer 1982]
Specific activity in Geobacillus stearothermophilus: 22.5 µmol/min/mg [Smith 1974]
Subunits in Geobacillus stearothermophilus: tetramer (4 * 51000) [Littauer 1982]
Molecular weight in Geobacillus stearothermophilus: 51000 Da (4 * 51000) [Littauer 1982]
pH optimum in Geobacillus stearothermophilus: 8.2 (phosphorolysis of poly(A)) [Smith 1974]; 10 (polymerization of ADP) [Smith 1974]
pH range in Geobacillus stearothermophilus: 7.2-9 (phosphorolysis of poly(A), approx. 25% of maximal activity at pH 7.3 and pH 9.1, respectively) [Smith 1974]; 8.4-10 (polymerization of ADP, approx. 25% of maximal activity at pH 8.6) [Smith 1974]
Thermal stability in Geobacillus stearothermophilus: stabilized against heat inactivation by the presence of NDP's but not by NMP's, NTP's, DNA or substrate oligonucleotides with free 3'-OH termini [Littauer 1982]
Stability in Geobacillus stearothermophilus: sensitive to proteolytic digestion [Littauer 1982]
Purification in Geobacillus stearothermophilus: polyethylene imine, Sepharose 4B, affinity chromatography on oligo(dT)-Sepharose [Smith 1974]

Enzyme: EC 2.7.7.8: polyribonucleotide nucleotidyltransferase.
Protein in Rhodospirillum rubrum: studied in [Littauer 1982]; photosynthetic bacterium [Soe 1980]
Protein in Micrococcus luteus: studied in [Littauer 1982, Godefroy-Colburn 1972, Barbehenn 1982, Chou 1971a, Chou 1971b, Chou 1971c]; a primer-independent, i.e. form I enzyme, and a primer-dependent, i.e. form T enzyme [Letendre 1975]
Protein in Nicotiana tabacum: tobacco mosaic virus-infected [Littauer 1982]; L. var Samsun, healthy and TMV-infected leaves [Brishammar 1974]
Protein in Rattus norvegicus: studied in [Littauer 1982, Godefroy-Colburn 1972, See 1972a, See 1972b]
Protein in Sinorhizobium meliloti: studied in [Littauer 1982, Hunt 1977]
Protein in Geobacillus stearothermophilus: studied in [Littauer 1982, Smith 1974]

References:
[Littauer 1982] Littauer, U.Z.; Soreq, H. Polynucleotide phosphorylase (1982), The Enzymes, 3rd. Ed. (Boyer, P. D. , ed. ), 15B, 517-553.
[Godefroy-Colburn 1972] Godefroy-Colburn, T.; Grunenberg-Manago, M. Polynucleotide phosphorylase (1972), The Enzymes, 3rd. Ed. (Boyer, P. D. , ed. ), 7, 533-574.
[Soe 1980] Soe, G.; Yamashita, J. Purification and properties of polynucleotide phosphorylase from photosynthetic bacterium Rhodospirillum rubrum (1980), J. Biochem., 87, 101-110.
[Hunt 1977] Hunt, R.E.; Cowles, J.R. Physiological levels and properties of polynucleotide phosphorylase of Rhizobium meliloti (1977), J. Gen. Microbiol., 102, 403-411.
[Smith 1974] Smith, J.C.; Eaton, M.A.W. Purification of polynucleotide phosphorylase by affinity chromatography and some properties of the purified enzymes (1974), Nucleic Acids Res., 1, 1763-1773.
[Letendre 1975] Letendre, C.H.; Singer, M.F. Further characterization of the polynucleotide phosphorylase of Micrococcus luteus (1975), Nucleic Acids Res., 2, 149-163.
[See 1972a] See, Y.P.; Fitt, P.S. A study of the localization of polynucleotide phosphorylase within rat liver cells and of its distribution among rat tissues and diverse animal species (1972), Biochem. J., 130, 355-362.
[Brishammar 1974] Brishammar, S.; Juntti, N. RNA-synthesizing enzymes in healthy and TMV-infected tobacco leaves. Partial purification and characterization to tobacco polynucleotide phosphorylase (1974), Arch. Biochem. Biophys., 164, 224-232.
[See 1972b] See, Y.P.; Fitt, P.S. Partial purification and properties of rat liver mitochondrial polynucleotide phosphorylase (1972), Biochem. J., 130, 343-353.
[Barbehenn 1982] Barbehenn, E.K.; Craine, J.E.; Chrambach, A.; Klee, C.B. Characterization of polynucleotide phosphorylase from Micrococcus luteus and isolation of the 13,000 base poly(A) product of the polymerization reaction (1982), J. Biol. Chem., 257, 1007-1016.
[Chou 1971a] Chou, J.Y.; Singer, M.F. Deoxyadenosine diphosphate as a substrate and inhibitor of polynucleotide phosphorylase of Micrococcus luteus. I. Deoxyadenosine diphosphate as a substrate for polymerization and the exchange reaction with inorganic 32 P (1971), J. Biol. Chem., 246, 7486-7496.
[Chou 1971b] Chou, J.Y.; Singer, M.F. Deoxyadenosine diphosphate as a substrate and inhibitor of polynucleotide phosphorylase of Micrococcus luteus. II. Inhibition of the initiation of adenosine diphosphate polymerization by deoxyadenosine diphosphate (1971), J. Biol. Chem., 246, 7497-7504.
[Chou 1971c] Chou, J.Y.; Singer, M.F. Deoxyadenosine diphosphate as a substrate and inhibitor of polynucleotide phosphorylase of Micrococcus luteus. 3. Copolymerization of adenosine diphosphate and deoxyadenosine diphosphate (1971), J. Biol. Chem., 246, 7505-7513.